ACO1 (Homo sapiens): relations recorded in Recon X
The pairs below are inferred automatically from reactions and complexes. Any citations are for those, not for the pair itself.

ACO1 catalyses a step that follows the step catalysed by ABAT [PMID 7721088, 8087205, 10407778, 15304357]; ACSS1 [PMID 1286669, 2211729, 8087205]; ACSS2 [PMID 1286669, 2211729, 8087205]; AK5 [PMID 7061426, 7150652, 8717435, 10215863, 16906315]; ALDH1B1 [PMID 9866202, 10419470, 10521434, 16489927, 17244191, 17244192]; ALDH2 [PMID 9866202, 10419470, 10521434, 16489927, 17244191, 17244192]; ALDH3A2 [PMID 9866202, 10419470, 10521434, 16489927, 17244191, 17244192]; ALDH4A1 [PMID 454616, 2088925, 8087205, 8621661, 9700195, 15663181]; ALDH7A1 [PMID 9866202, 10419470, 10521434, 16489927, 17244191, 17244192]; ALDH9A1 [PMID 9866202, 10419470, 10521434, 16489927, 17244191, 17244192]; BCAT2 [PMID 6933702, 8087205, 9165094]; CMPK1 [PMID 7061426, 7150652, 8717435, 10462544, 11912132, 16906315]; FASN [PMID 4424886, 4441366, 5099217, 8087205, 8329439, 10585886 and 3 more]; GANC [PMID 7018580, 7061426, 7150652, 8717435, 12370436, 16906315]; GBA1 [PMID 7061426, 7150652, 8717435, 15982918, 16906315]; GLUD2 [PMID 3368458, 8087205, 12324473]; GOT2 [PMID 754189, 1973834, 3346220, 6930651, 8087205, 15189131 and 1 more]; IDH1 [PMID 8087205, 9866202, 16489927]; IDH2 [PMID 8087205, 8187868, 9866202, 12234803, 16489927]; IDH3A [PMID 8087205, 10601238, 14555658]; IDH3B [PMID 8087205, 10601238, 14555658]; IDH3G [PMID 8087205, 10601238, 14555658]; MAN1C1 [PMID 319948, 894284, 3003502, 4436326, 5114531, 8087205]; NME1 [PMID 7061426, 7150652, 8717435, 16906315]; NME2 [PMID 7061426, 7150652, 8717435, 16906315].
ACO1 catalyses a step that follows the step catalysed by NME3 [PMID 7061426, 7150652, 8717435, 16906315]; NME6 [PMID 7061426, 7150652, 8717435, 16906315]; OAT [PMID 8087205, 9514741]; PGGHG [PMID 7061426, 7150652, 8717435, 16906315]; PYGB [PMID 3346228, 7061426, 7150652, 8717435, 16906315]; PYGL [PMID 3346228, 7061426, 7150652, 8717435, 16906315]; PYGM [PMID 3346228, 7061426, 7150652, 8717435, 16906315]; SLC13A2 [PMID 8946005, 8967342, 10419470, 12177002, 12445824, 17244191 and 1 more]; SLC13A5 [PMID 1946430, 8041788, 8946005, 8967342, 10419470, 12177002 and 5 more]; SLC25A11 [PMID 8087205, 14598172]; SLC25A12 [PMID 8087205, 14598172]; SLC25A13 [PMID 8087205, 14598172]; SLC25A18 [PMID 8087205, 14598172]; SLC25A21 [PMID 8087205, 11083877]; SLC25A22 [PMID 8087205, 14598172]; SLC2A1 [PMID 1701966, 2182619, 2656669, 3103217, 3170580, 3399500 and 28 more]; SLC2A10 [PMID 1701966, 2182619, 2656669, 3103217, 3170580, 3399500 and 27 more]; SLC2A11 [PMID 1701966, 2182619, 2656669, 3103217, 3170580, 3399500 and 27 more]; SLC2A12 [PMID 1701966, 2182619, 2656669, 3103217, 3170580, 3399500 and 27 more]; SLC2A14 [PMID 1701966, 2182619, 2656669, 3103217, 3170580, 3399500 and 27 more]; SLC2A2 [PMID 1701966, 2182619, 2656669, 3103217, 3170580, 3399500 and 27 more]; SLC2A3 [PMID 1701966, 2182619, 2656669, 3103217, 3170580, 3399500 and 27 more]; SLC2A4 [PMID 1701966, 2182619, 2656669, 3103217, 3170580, 3399500 and 27 more]; SLC2A6 [PMID 1701966, 2182619, 2656669, 3103217, 3170580, 3399500 and 27 more]; SLC2A7 [PMID 1701966, 2182619, 2656669, 3103217, 3170580, 3399500 and 27 more].
ACO1 catalyses a step that follows the step catalysed by SLC2A8 [PMID 1701966, 2182619, 2656669, 3103217, 3170580, 3399500 and 27 more]; SLC2A9 [PMID 1701966, 2182619, 2656669, 3103217, 3170580, 3399500 and 27 more]; SLC5A1 [PMID 2490366, 7061426, 7150652, 8063771, 8717435, 11024018 and 5 more]; SLC5A10 [PMID 1372904, 1415574, 7061426, 7150652, 7537337, 7789985 and 7 more]; SLC5A12 [PMID 1372904, 1415574, 7061426, 7150652, 7537337, 7789985 and 7 more]; SLC5A2 [PMID 1372904, 1415574, 7061426, 7150652, 7537337, 7789985 and 7 more]; SLC5A3 [PMID 1372904, 1415574, 7061426, 7150652, 7537337, 7789985 and 7 more]; SLC5A9 [PMID 1372904, 1415574, 7061426, 7150652, 7537337, 7789985 and 7 more]; TAT [PMID 1973834, 8087205].
ACO1 catalyses a step that precedes the step catalysed by ABAT [PMID 7721088, 8087205, 10407778, 15304357]; ABCD1 [PMID 8087205, 10419470, 14598172, 17244191, 17244192]; ACAD8 [PMID 7061426, 7150652, 8717435, 11768308, 16906315]; ACAD9 [PMID 7061426, 7150652, 8717435, 11768308, 16906315]; ACADL [PMID 7061426, 7150652, 8717435, 11768308, 16906315]; ACADM [PMID 7061426, 7150652, 8717435, 11768308, 16906315]; ACADVL [PMID 7061426, 7150652, 8717435, 11768308, 16906315]; ACLY [PMID 2295639, 10419470, 17244191, 17244192]; ACOX1 [PMID 7061426, 7150652, 8717435, 11768308, 16906315]; ACOX3 [PMID 7061426, 7150652, 8717435, 11768308, 16906315]; ACSS1 [PMID 1286669, 2211729, 8087205]; ACSS2 [PMID 1286669, 2211729, 8087205]; AK5 [PMID 7061426, 7150652, 8717435, 10215863, 16906315]; ALDH18A1 [PMID 8087205, 10037775]; ALDH1B1 [PMID 9866202, 10419470, 10521434, 16489927, 17244191, 17244192]; ALDH2 [PMID 9866202, 10419470, 10521434, 16489927, 17244191, 17244192]; ALDH3A2 [PMID 9866202, 10419470, 10521434, 16489927, 17244191, 17244192]; ALDH4A1 [PMID 454616, 2088925, 8087205, 15663181]; ALDH7A1 [PMID 9866202, 10419470, 10521434, 16489927, 17244191, 17244192]; ALDH9A1 [PMID 9866202, 10419470, 10521434, 16489927, 17244191, 17244192]; BCAT2 [PMID 6933702, 8087205, 9165094]; CLYBL [PMID 10419470, 11741334, 17244191, 17244192]; CMPK1 [PMID 7061426, 7150652, 8717435, 10462544, 11912132, 16906315]; DLD [PMID 1542694, 8087205]; DLST [PMID 1542694, 8087205].
ACO1 catalyses a step that precedes the step catalysed by FASN [PMID 4424886, 4441366, 5099217, 8087205, 8329439, 10585886 and 3 more]; FPGS [PMID 8087205, 10777604]; G6PD [PMID 4382012, 7061426, 7150652, 8717435, 13575411, 16906315]; GLUD2 [PMID 3368458, 8087205, 12324473]; GOT2 [PMID 754189, 1973834, 3346220, 6930651, 8087205, 15189131 and 1 more]; GPI [PMID 2241164, 7061426, 7150652, 8530082, 8717435, 16906315 and 1 more]; IDH1 [PMID 1946430, 2172968, 8041788, 8087205, 9866202, 10419470 and 8 more]; IDH2 [PMID 11969, 2172968, 8087205, 8187868, 9866202, 12234803 and 1 more]; ISYNA1 [PMID 7061426, 7150652, 8717435, 12941308, 16906315]; NAGS [PMID 8087205, 12459178]; NME1 [PMID 7061426, 7150652, 8717435, 16906315]; NME2 [PMID 7061426, 7150652, 8717435, 16906315]; NME3 [PMID 7061426, 7150652, 8717435, 16906315]; NME6 [PMID 7061426, 7150652, 8717435, 16906315]; OAT [PMID 8087205, 9514741]; OGDH [PMID 1542694, 8087205]; PDHX [PMID 1542694, 8087205]; PGM1 [PMID 4829444, 7061426, 7150652, 8717435, 16906315]; PGM2 [PMID 4829444, 7061426, 7150652, 8717435, 16906315]; SLC13A2 [PMID 8946005, 8967342, 10419470, 12177002, 12445824, 17244191 and 1 more]; SLC13A5 [PMID 8946005, 8967342, 10419470, 12177002, 12445824, 17244191 and 1 more]; SLC25A11 [PMID 8087205, 14598172]; SLC25A12 [PMID 8087205, 14598172]; SLC25A13 [PMID 8087205, 14598172]; SLC25A18 [PMID 8087205, 14598172].
ACO1 catalyses a step that precedes the step catalysed by SLC25A19 [PMID 7061426, 7150652, 8717435, 11226231, 16906315]; SLC25A21 [PMID 8087205, 11083877]; SLC25A22 [PMID 8087205, 14598172]; TAT [PMID 1973834, 8087205].
ACO1 controls consumption of 2-oxoadipate(2-) [PMID 8087205]; 2-oxoglutarate(2-) [PMID 8087205]; D-glucopyranose [PMID 7061426, 7150652, 8717435, 16906315]; L-2-aminoadipate(1-) [PMID 8087205]; L-glutamate(1-) [PMID 8087205]; citrate(3-) [PMID 1946430, 10419470, 17244191, 17244192]; dATP(4-) [PMID 7061426, 7150652, 8717435, 16906315]; isocitrate(3-) [PMID 10419470, 17244191, 17244192].
ACO1 controls production of 2-oxoadipate(2-) [PMID 8087205]; 2-oxoglutarate(2-) [PMID 8087205]; D-glucopyranose 6-phosphate(2-) [PMID 7061426, 7150652, 8717435, 16906315]; L-2-aminoadipate(1-) [PMID 8087205]; L-glutamate(1-) [PMID 8087205]; citrate(3-) [PMID 10419470, 17244191, 17244192]; dADP(3-) [PMID 7061426, 7150652, 8717435, 16906315]; isocitrate(3-) [PMID 10419470, 17244191, 17244192].